Candidate Homo sapiens genes, from OCR of the figure and alias matching: PART1, CD4, LPP, CTNNB1

Caption: Part 1: The process of HBV infection and replication in cells: (A) HBV enters the liver cell via fusion and endocytosis. (B, C) The HBV genome is released into the cytoplasm and delivered to the nucleus. (D–F) Host proteins repair gaps in rcDNA to form cccDNA, which is transcribed into various RNAs, translating diverse proteins such as HBsAg, HBeAg, HBcAg, and HBx. (G–J) The multiple components assemble into an intact HBV released outside the cell. Part 2: The influence of proteins from HBV in HCC tumorigenesis: (A) Wnt combines with LRP and the frizzled receptor to inhibit the function of the Axin/APC/CK1α/GSK-3β complex by interacting with Dishevelled. The Axin/APC/CK1α/GSK-3β complex cannot phosphorylate β-catenin to promote its decomposition. (B) HBx mediates epigenetic modifications of RNAs, such as circRNAs. (C) HBx activates TCF in the Wnt/β-catenin signaling pathway. (D) HBx boosts RNA replication. (E, F) RNAs participate in the Wnt/β-catenin signaling pathway and activate the pathway. (G–I) HBx represses the function of the Axin/APC/CK1α/GSK-3β complex; therefore, β-catenin accumulates in the cytoplasm and enters the nucleus. (J) HBsAg increases the expression of LEF. (K, S) Multiple mechanisms facilitate the combination of β-catenin and TCF/LEF, regulating gene expression to promote the proliferation, drug resistance, and stemness of HBV-HCC cells. (L–R) The products, such as HBsAg, HBeAg, HBcAg, and HBx, from the HBV-infected HCC cells increase the expression of PD-1, CD244, CTLA4, IL-10, and PD-L1, and decrease the expression of IFN-γ, TNF-α, and activating receptors on many immune cells. Part 3: Four stages of HBV-HCC development: The process by which a healthy liver becomes HBV-HCC includes the following four stages: uninfected liver, chronic hepatitis B infection, cirrhosis, and HBV-HCC; however, a healthy liver does not progress to cirrhosis in all patients. HCC, hepatocellular carcinoma; HBV, hepatitis B virus; rcDNA, relaxed circular DNA; cccDNA, covalently closed circular DNA; HBeAg, hepatitis B virus e antigen; HBsAg, hepatitis B surface antigen; HBcAg, hepatitis B core antigen; HBx, HBV x protein; PD-1, programmed death-1; CTLA4, cytotoxic T-lymphocyte associated protein 4; IL-10, interleukin 10; PD-L1, programmed cell death ligand 1; IFN-γ, interferon-gamma; TNF-α, tumor necrosis factor alpha; APC, adenomatous polyposis coli; CK1α, casein kinase 1α; Axin, Axis inhibition protein; GSK-3β, glycogen synthase kinase-3β; TCF, T-cell factor; LEF, lymphoid enhancer factor
Paper: Circular RNAs in hepatitis B virus-induced hepatocellular carcinoma: A comprehensive review and recent advances. Wenjun Quan, et al. Genes Dis. 2025 Sep;12(5). PMC12205806, F1
Pathway figure: Part 1: The process of HBV infection and replication in cells: (A) HBV enters the liver cell via fusion and endocytosis
